Propanoate metabolism in Acetobacter fabarum
Subsystem of Ankrah2021 - Genome scale metabolic model of Drosophila gut microbe Acetobacter fabarum (BioModels MODEL2002040002), a genome-scale metabolic model of Acetobacter fabarum. It holds 4 reactions and 4 genes.

1. Propionate kinase, EC 2.7.2.1
   ATP + Propionate (n-C3:0) <-> ADP + Propanoyl phosphate  (cytoplasm)
   Genes: HK20_01740

2. Phosphate acetyltransferase, EC 2.3.1.8
   Phosphate + Propanoyl-CoA -> CoA + Propanoyl phosphate  (cytoplasm)
   Genes: HK20_01745

3. 2-methylcitrate synthase, EC 2.3.3.5
   H2O + Oxaloacetate + Propanoyl-CoA -> 2-Methylcitrate + CoA + H+  (cytoplasm)
   Genes: HK20_00395

4. Methylisocitrate lyase, EC 4.1.3.30
   methylisocitrate <-> Pyruvate + Succinate  (cytoplasm)
   Genes: HK20_00400